MNXR182068: quinone reductase

Reaction: NADH (MNXM10) + H(+) (MNXM1) + 6-decylubiquinone (MNXM4414) = 6-decylubiquinol (MNXM4413) + NAD(+) (MNXM8)
Mass and charge balanced.
EC numbers: 1.6.5.2 (NAD(P)H dehydrogenase (quinone))

The same reaction in each source database:
- ModelSEED rxn36829 (quinone reductase; DT-diaphorase; NAD(P)H dehydrogenase; NAD(P)H dehydrogenase (quinone); NAD(P)H menadione reductase; NAD(P)H-quinone dehydrogenase; NAD(P)H-quinone oxidoreductase; NAD(P)H2 dehydrogenase (quinone); NAD(P)H: (quinone-acceptor)oxidoreductase; NAD(P)H: menadione oxidoreductase; NAD(P)H:(quinone-acceptor) oxidoreductase; NAD(P)H:quinone oxidoreductase; NADH-menadione reductase; NQO1; NQOR-RXN.c.metaexp.CPD-7248_CPD-7249_NAD_NADH; QR1; dehydrogenase, reduced nicotinamide adenine dinucleotide (phosphate, quinone); diaphorase; flavoprotein NAD(P)H-quinone reductase; menadione oxidoreductase; menadione reductase; naphthoquinone reductase; p-benzoquinone reductase; phylloquinone reductase; reduced NAD(P)H dehydrogenase; reduced nicotinamide-adenine dinucleotide (phosphate) dehydrogenase; viologen accepting pyridine nucleotide oxidoreductase; vitamin K reductase; vitamin-K reductase): NADH + H+ + Decylubiquinone = NAD + Decylubiquinol
- ModelSEED rxn36907 (quinone reductase; DT-diaphorase; NAD(P)H dehydrogenase; NAD(P)H dehydrogenase (quinone); NAD(P)H menadione reductase; NAD(P)H-quinone dehydrogenase; NAD(P)H-quinone oxidoreductase; NAD(P)H2 dehydrogenase (quinone); NAD(P)H: (quinone-acceptor)oxidoreductase; NAD(P)H: menadione oxidoreductase; NAD(P)H:(quinone-acceptor) oxidoreductase; NAD(P)H:quinone oxidoreductase; NADH-menadione reductase; NQO1; NQOR-RXN.d.metaexp.CPD-7248_CPD-7249_NAD_NADH; QR1; dehydrogenase, reduced nicotinamide adenine dinucleotide (phosphate, quinone); diaphorase; flavoprotein NAD(P)H-quinone reductase; menadione oxidoreductase; menadione reductase; naphthoquinone reductase; p-benzoquinone reductase; phylloquinone reductase; reduced NAD(P)H dehydrogenase; reduced nicotinamide-adenine dinucleotide (phosphate) dehydrogenase; viologen accepting pyridine nucleotide oxidoreductase; vitamin K reductase; vitamin-K reductase): NADH + H+ + Decylubiquinone = NAD + Decylubiquinol
